Pathway figure: How the loss of Scly leads to BAT whitening and mild impairment of adaptive thermogenesis
Paper: GLOBAL LOSS OF SELENOCYSTEINE LYASE IN MICE DRIVES LIPID ACCUMULATION IN BROWN ADIPOCYTES. Briana K Shimada, et al. Am J Physiol Endocrinol Metab. 2026 Feb 01;330(2). PMC12857770, F7
Automatic matches of the figure's words to Homo sapiens gene names (unchecked): GPX1, DIO2, GPX4, SCLY, UCP1
Automatic matches of the figure's words to Mus musculus gene names (unchecked): Gpx1, Dio2, Gpx4, Scly, Ucp1

Caption: Loss of Scly decreases selenoprotein synthesis of the ones participating in adaptive thermogenesis (DIO2, GPX1, and GP4), which directly contribute to lower active thyroid hormone input to synthesize UCP1 and redox regulation. Inhibition of the mevalonate pathway also contributes to BAT whitening. Dashed lines indicate pathways in which the direct effects of GPXs are still unclear
